Organism: Homo sapiens

Regulation collected from pathway and interaction resources:
- ESR1 (Estrogen receptor) regulates transcription of [this gene product] [HTRIdb; PMID 18414489]

Intercellular roles and location: intracellular

Target: CENPBD1P
Identifier: B2RD01
Protein name: Putative CENPB DNA-binding domain-containing protein 1